MNXR191235: Phosphatidylethanolamine phosphatidohydrolase

Reaction: 1,2-diacyl-sn-glycerol 3-phosphate + H(+) + ethanolamine = phosphatidylethanolamine + H2O
Mass and charge balanced.
Compounds:
- 1,2-diacyl-sn-glycerol 3-phosphate (MNXM1107828; seedM:cpd11422), C5H5O8P*2, charge -2, SMILES [*]C(=O)OCC(COP(=O)([O-])[O-])OC([*])=O
- H(+) (MNXM1; mnx:PROTON), H, charge 1, SMILES [H+]
- ethanolamine (MNXM218; chebi:57603), C2H8NO, charge 1, SMILES [NH3+]CCO
- phosphatidylethanolamine (MNXM115; chebi:16038), C7H12NO8P*2, charge 0, SMILES [*]C(=O)OCC(COP(=O)(O)OCCN)OC([*])=O
- H2O (WATER; mnx:WATER), H2O, charge 0, SMILES [H]O[H]
EC numbers: 3.1.4.4 (phospholipase D)

The same reaction in each source database:
- ModelSEED rxn06086 (Phosphatidylethanolamine phosphatidohydrolase; R02051; phosphatidylethanolamine phosphatidohydrolase): H2O + Phosphatidylethanolamine = H+ + Aminoethanol + 1,2-diacyl-sn-glycerol 3-phosphate
